# PRKCA (protein kinase C alpha)

Organism: Bos taurus
Source: PhosphoSitePlus regulatory sites

Modified sites with a known effect (5):
- T494 phosphorylation: EHMMDGVtTRTFCGT | domain Pkinase | function: enzymatic activity, induced | PMID 8349635
- T495 phosphorylation: HMMDGVTtRTFCGTP | domain Pkinase | function: enzymatic activity, induced | PMID 8349635
- T497 phosphorylation: MDGVTTRtFCGTPDY | domain Pkinase | function: enzymatic activity, induced | PMID 8042986; 8349635
- T638 phosphorylation: TRGQPVLtPPDQLVI | domain Pkinase_C | function: phosphorylation; enzymatic activity, induced | note: prolongs activation kinetics (not activity itself) and protection from phosphatases | PMID 8805373
- S657 phosphorylation: QSDFEGFsYVNPQFV | domain Pkinase_C | function: activity, induced; protein stabilization; protein conformation; phosphorylation; enzymatic activity, induced | PMID 8856079; 9013603; 9363767

Protein type: EC 2.7.11.13; KINASE; Kinase, protein; Oncoprotein; Protein kinase, AGC; Protein kinase, Ser/Thr (non-receptor)
UniProt: P04409
